# Zur regulon

Organism: Trichodesmium erythraeum IMS101
Source: RegPrecise 3
Regulator type: Transcription factor
Regulation mode: repressor
Size: 9 genes in 6 operons
Method: comparative genomics reconstruction; positions are relative to the first gene's start codon

Regulated operons:
Operon cce_1484
  Site: ATTATAATCATATTTATTATTAA at -287 (score 5.2)
  cce_1484 (Tery_3358): Predicted Mn/Zn chelate ABC transporter, permease protein
Operon hisI2
  Site: AGGATAATGATTATTAAAATTGA at -37 (score 4.8)
  hisI2 (Tery_2490): Phosphoribosyl-AMP cyclohydrolase (EC 3.5.4.19)
Operon yciC-folE2
  Site: ATTATGATAATAATTATTGCAAT at -255 (score 5.2)
  yciC (Tery_4617): Putative zinc chaperone, COG0523 family
  folE2 (Tery_4616): GTP cyclohydrolase I (EC 3.5.4.16)
Operon PF07992
  Site: AAAAGAATGATAATCATTCTTAA at -43 (score 6.5)
  PF07992 (Tery_4613): Predicted FAD-dependent oxidoreductase, PF07992 family
Operon znuA-znuB-znuC
  Site: AAAAGAATGATAATCATTATCAT at -49 (score 6.9)
  znuA (Tery_4951): Zinc ABC transporter, substrate-binding protein
  znuB (Tery_4952): Zinc ABC transporter, ATP-binding protein
  znuC (Tery_4953): Zinc ABC transporter, permease protein
Operon alr1199
  Site: TTTGAAACAAGTATTATTGTTTT at -84 (score 4.3)
  alr1199 (Tery_4609): Metal-dependent phosphatase

Biological process: Zinc homeostasis
Effector: Zinc ion, (Zn2+)
Regulator family: FUR
Regulator locus tag: Tery_1953
Regulog: Zur - Cyanobacteria
